Flavonoid biosynthesis pathway
Abscisic acid transcriptomic signaling varies with grapevine organ. Supakan Rattanakon, et al. BMC Plant Biol. 2016;16:72. PMC4802729, Fig. 5

Flavonoid biosynthesis pathway. The profiles of the log2 ratio (ABA/Control) of the transcript abundance of the genes (probe sets) matched to each enzyme in the flavonoid biosynthesis pathway are shown as heat maps in the boxes. Boxes from left to right are berries (B), shoot tips (S), leaves (L), roots (R), and cell cultures (C), respectively. EC numbers are: 2.3.1.95 (stilbene synthase), 6.2.1.12 (4-coumarate-CoA ligase 2), 1.14.13.21 (flavonoid 3’-hydroxylase), 1.14.13.88 (flavonoid 3′,5′-hydroxylase), 1.14.11.23 (flavonol synthase), 2.4.1.115 (anthocyanidin 3-O-glucosyltransferase). All current V1 IDs for a-r found in Additional file are: a = [EnsemblPlants:VIT_16s0100g00860], b = [EnsemblPlants:VIT_10s0042g00910], c = [EnsemblPlants:VIT_10s0042g00870], d = [EnsemblPlants:VIT_17s0000g01790], e = [EnsemblPlants:VIT_17s0000g07200], f = [EnsemblPlants:VIT_05s0094g01190], g = [EnsemblPlants:VIT_07s0031g01570], h = [EnsemblPlants:VIT_18s0001g00590], i = [EnsemblPlants:VIT_18s0001g03510], j = [EnsemblPlants:VIT_12s0034g00030], k = [EnsemblPlants:VIT_12s0034g00060], l = [EnsemblPlants:VIT_12s0034g00130], m = [EnsemblPlants:VIT_12s0034g00140], n = [EnsemblPlants:VIT_12s0034g01120], o = [EnsemblPlants:VIT_12s0055g00290], p = [EnsemblPlants:VIT_17s0000g04750], q = [EnsemblPlants:VIT_17s0000g04760], r = [EnsemblPlants:VIT_17s0000g07100. * indicate the significant genes from the Tukey Post-Hoc test (p ≤ 0.05)

Automatic matches of the figure's words to Homo sapiens gene names (unchecked): MFAP1
